*Glycine, serine and threonine metabolism in Leishmania major strain Friedlin
Subsystem of OptFlux repository model iAC560, a genome-scale metabolic model of Leishmania major strain Friedlin. It holds 10 reactions and 9 genes.

reaction | equation | compartment | EC | gene rule | PMID
homoserine dehydrogenase (NADH) | L Aspartate 4 semialdehyde + H + Nicotinamide adenine dinucleotide reduced ⇌ L Homoserine + NAD+ | cytosol | 1.1.1.3 | LmjF07.0260 | -
homoserine kinase | ATP + L Homoserine → ADP + H + O Phospho L homoserine | cytosol | 2.7.1.39 | LmjF30.3080 | -
threonine synthase | H2O + O Phospho L homoserine → Phosphate + L Threonine | cytosol | 4.2.3.1 | LmjF14.0350 | -
threonine aldolase | L Threonine ⇌ Acetaldehyde + Glycine | cytosol | 4.1.2.5 | LmjF01.0480 | -
glycine-cleavage complex | Glycine + H + Lipoylprotein → S Aminomethyldihydrolipoylprotein + CO2 | cytosol | 1.4.4.2 | LmjF26.0030 | -
Glycyl-tRNA synthetase | ATP + Glycine + tRNA Gly HOX → AMP + Glycyl tRNA Gly + Diphosphate | cytosol | 6.1.1.14 | LmjF36.3840 | -
Threonyl-tRNA synthetase | ATP + L Threonine + tRNA Thr HOX → AMP + Diphosphate + L Threonyl tRNA Thr | cytosol | 6.1.1.3 | LmjF35.1410 | -
phosphoglycerate dehydrogenase | 3 Phospho D glycerate + NAD+ ⇌ 3 Phosphohydroxypyruvate + H + Nicotinamide adenine dinucleotide reduced | cytosol | 1.1.1.95 | LmjF03.0030 | -
Seryl-tRNA synthetase | ATP + L Serine + tRNA Ser HOX → AMP + Diphosphate + L Seryl tRNA Ser | cytosol | 6.1.1.11 | LmjF11.0100 | -
L-allo-threonine aldolase | L Allothreonine → Acetaldehyde + Glycine | cytosol | 4.1.2.5 | LmjF01.0480 | -